Model for the pharmacological effects of FGF21
Metabolic fibroblast growth factors (FGFs): Mediators of energy homeostasis. Kathleen R. Markan, et al. Semin Cell Dev Biol. ;53:85-93. PMC4814376, Fig. 3

Model for the pharmacological effects of FGF21. Acute pharmacological administration of FGF21 to models of metabolic disease increases insulin sensitivity whereas chronic administration increases energy expenditure, weight loss and insulin sensitivity. The acute insulin sensitizing effects of FGF21 requires functional adipose tissue(s). FGF21 enhances insulin action to increase peripheral glucose disposal, and functions to promote the secretion of adipokines including adiponectin and leptin. Extended administration of FGF21 increases energy expenditure through actions on the central nervous system (CNS) and adipose tissues. FGF21 increases sympathetic nerve activity (SNA) which stimulates brown adipose tissue thermogenesis and “browning” of white adipose tissue. Leptin also increases sympathetic nerve activity and leptin may be important for the effects of FGF21 on energy expenditure. FGF21 may also affect energy expenditure through a yet unidentified pathway. FGF21-mediated increases in energy expenditure increases weight loss and disposes of excess nutrients to improve metabolic profiles.

Automatic matches of the figure's words to Homo sapiens gene names (unchecked): FGF21, SNAI1, ADIPOQ
